1233A biosynthetic gene cluster (FunBGCs FBGC00123)

Organism: Fusarium sp. RK97-94
Core enzymes: HR-PKS

Genes, in cluster order
- g430 (BBU37365.1; 571 aa, -): cytochrome P450 monooxygenase g430
- g431 (BBU37366.1; 456 aa, +): HMG-CoA synthase g431
- g432 (BBU37367.1; 382 aa, +): transcription factor g432
- g433 (BBU37368.1; 2510 aa, +): polyketide synthase g433

References: PMID 32139880, doi:10.1038/s41429-020-0295-4